Causal activity model. Organism: Homo sapiens.

1. GDP binding, enabled by RRAGC [direct assay: PMID 31601708, PMID 31601764]
   occurs in: lysosomal membrane [PMID 31601708]
   part of: positive regulation of TORC1 signaling (part of cellular response to nutrient levels) [PMID 31601708]
   directly positively regulates (+) step 6 (RRAGA protein-membrane adaptor activity) [direct assay: PMID 31601708, PMID 31601764]; step 5 (RRAGC protein-membrane adaptor activity) [direct assay: PMID 31601708, PMID 31601764]

2. guanyl nucleotide exchange factor activator activity, enabled by lysosomal proton-transporting V-type ATPase complex (made of ATP6V0C, ATP6V0D1, ATP6V1A, ATP6V1D) [direct assay: PMID 22053050]
   occurs in: lysosomal membrane [PMID 22053050]
   part of: positive regulation of TORC1 signaling (part of cellular response to amino acid stimulus) [PMID 22053050]
   directly positively regulates (+) step 3 (Ragulator complex guanyl-nucleotide exchange factor activity) [direct assay: PMID 22053050]

3. guanyl-nucleotide exchange factor activity, enabled by Ragulator complex (made of LAMTOR1, LAMTOR2, LAMTOR3, LAMTOR4, LAMTOR5) [direct assay: PMID 22980980, PMID 29107538]
   input: RRAGA [PMID 22980980]
   occurs in: lysosomal membrane [PMID 29158492]
   part of: positive regulation of TORC1 signaling (part of cellular response to nutrient levels) [PMID 22980980]
   directly positively regulates (+) step 4 (RRAGA GTP binding) [direct assay: PMID 22980980, PMID 29107538]

4. GTP binding, enabled by RRAGA [direct assay: PMID 31601708, PMID 31601764]
   occurs in: lysosomal membrane [PMID 31601764]
   part of: positive regulation of TORC1 signaling (part of cellular response to nutrient levels) [PMID 31601708, PMID 31601764]
   directly positively regulates (+) step 6 (RRAGA protein-membrane adaptor activity) [direct assay: PMID 31601708, PMID 31601764]; step 5 (RRAGC protein-membrane adaptor activity) [direct assay: PMID 31601708, PMID 31601764]

5. protein-membrane adaptor activity, enabled by RRAGC [direct assay: PMID 31601708]
   input: TORC1 complex [PMID 31601708]
   occurs in: lysosomal membrane [PMID 31601708]
   part of: protein localization to lysosome (part of positive regulation of TORC1 signaling (part of cellular response to nutrient levels)) [PMID 31601708]
   directly positively regulates (+) step 7 (RHEB protein serine/threonine kinase activator activity) [direct assay: PMID 31601708]

6. protein-membrane adaptor activity, enabled by RRAGA [direct assay: PMID 31601708]
   input: TORC1 complex [PMID 31601708]
   occurs in: lysosomal membrane [PMID 31601708]
   directly positively regulates (+) step 7 (RHEB protein serine/threonine kinase activator activity) [direct assay: PMID 31601708]

7. protein serine/threonine kinase activator activity, enabled by RHEB [direct assay: PMID 15854902, PMID 29236692]
   input: MTOR [PMID 15854902, PMID 29236692]
   occurs in: lysosomal membrane [PMID 24529379]
   part of: positive regulation of TORC1 signaling (part of cellular response to nutrient levels) [PMID 29236692]
   directly positively regulates (+) step 8 (MTOR protein serine/threonine kinase activity) [direct assay: PMID 15854902, PMID 29236692]

8. protein serine/threonine kinase activity, enabled by MTOR [direct assay: PMID 29750193]
   occurs in: lysosomal membrane [PMID 30956113]
   part of: TORC1 signaling (part of cellular response to nutrient levels) [PMID 29750193]

Gene products: ATP6V0C, ATP6V0D1, ATP6V1A, ATP6V1D, LAMTOR1, LAMTOR2, LAMTOR3, LAMTOR4, LAMTOR5, MTOR, RHEB, RRAGA, RRAGC

Model: The V-ATPase complex promotes the guanyl-nucleotide exchange factor activity of the Ragulator complex during mTORC1 signaling (Human).